ferric hydroxamate/heme transport system permease protein
KEGG ortholog K25288
Symbol: fhuB, ftsC, siuB

Functional classification:
- KEGG Orthology (KO) > Brite Hierarchies > Protein families: signaling and cellular processes > Transporters
- Transporters > ABC transporters, prokaryotic type > Metallic cation, iron-siderophore and vitamin B12 transporters > Ferric hydroxamate/heme transporter

Genes in model organisms:
- Bacillus subtilis subsp. subtilis 168: fhuB

Cross-references:
- COG: COG0609
- TC: 3.A.1.14.7 3.A.1.14.14

References:
- Vines ED et al. Demonstration of the functional role of conserved Glu-Arg residues in the Staphylococcus aureus ferrichrome transporter. Biometals 27:143-53 (2014) doi:10.1007/s10534-013-9695-2
- Hanks TS et al. ABC transporter FtsABCD of Streptococcus pyogenes mediates uptake of ferric ferrichrome. BMC Microbiol 5:62 (2005) doi:10.1186/1471-2180-5-62
- Wang J et al. A novel iron transporter in Streptococcus iniae. J Fish Dis 36:1007-15 (2013) doi:10.1111/j.1365-2761.2012.01439.x
